Mesophyll, leaf
Brassica rapa, GreenCells

Tissue: leaf

Markers from single-cell data (lncRNA) (52):
- BRAP_LNC004391
- LOC117126183 (uncharacterized LOC117126183)
- BRAP_LNC008585
- BRAP_LNC004559
- BRAP_LNC000001
- LOC117131503 (uncharacterized LOC117131503)
- BRAP_LNC007340
- LOC103859945 (uncharacterized LOC103859945)
- LOC103853178 (uncharacterized LOC103853178)
- BRAP_LNC007977
- LOC117132884 (uncharacterized LOC117132884)
- LOC108870199 (uncharacterized LOC108870199)
- BRAP_LNC000792
- BRAP_LNC006300
- LOC117133609 (uncharacterized LOC117133609)
- BRAP_LNC004837
- BRAP_LNC006479
- LOC103852485 (uncharacterized LOC103852485)
- BRAP_LNC007308
- LOC103838154 (uncharacterized LOC103838154)
- LOC117132835 (uncharacterized LOC117132835)
- BRAP_LNC001783
- LOC103860480 (uncharacterized LOC103860480)
- BRAP_LNC003747
- LOC117134144 (uncharacterized LOC117134144)
- LOC103831154 (uncharacterized LOC103831154)
- BRAP_LNC000754
- BRAP_LNC005441
- BRAP_LNC005979
- LOC103842911 (uncharacterized LOC103842911)
- BRAP_LNC007951
- BRAP_LNC005851
- BRAP_LNC001719
- BRAP_LNC003120
- LOC108870584 (uncharacterized LOC108870584)
- BRAP_LNC000010
- LOC103859263 (uncharacterized LOC103859263)
- BRAP_LNC003892
- LOC117133762 (uncharacterized LOC117133762)
- BRAP_LNC001726
- BRAP_LNC007991
- BRAP_LNC004392
- LOC117128450 (uncharacterized LOC117128450)
- LOC117131580 (uncharacterized LOC117131580)
- BRAP_LNC003586
- LOC103833406 (uncharacterized LOC103833406)
- LOC117133703 (uncharacterized LOC117133703)
- LOC117130542 (uncharacterized LOC117130542)
- BRAP_LNC002642
- LOC103843447 (uncharacterized LOC103843447)
- LOC103846790 (uncharacterized LOC103846790)
- LOC117126497 (uncharacterized LOC117126497)
